# zinc finger and BTB domain-containing protein 40
KEGG ortholog K10512
Symbol: ZBTB40

Functional classification:
- KEGG Orthology (KO) > Brite Hierarchies > Protein families: genetic information processing > Transcription factors
- KEGG Orthology (KO) > Brite Hierarchies > Protein families: genetic information processing > Ubiquitin system
- Transcription factors > Eukaryotic type > Zinc finger > Cys2His2 BTB-ZF factors
- Ubiquitin system > Ubiquitin ligases (E3) > Multi subunit type E3 > Cul3 complex > Adoptor and target recognizing subunit (BTB)

Genes in model organisms:
- Homo sapiens (human): ZBTB40
- Mus musculus (house mouse): Zbtb40
- Rattus norvegicus (rat): Zbtb40
- Danio rerio (zebrafish): zbtb40

References:
- Chao TH et al. Opposite associations of osteoprotegerin and ZBTB40 polymorphisms with bone mineral density of the hip in postmenopausal Taiwanese women. J Chin Med Assoc 75:335-40 (2012) doi:10.1016/j.jcma.2012.05.004
